A biochemical reaction

## Equation
4-Methylumbelliferyl acetate + H2O <=> 4-Methylumbelliferone + Acetate

## Compounds
* H2O (C00001, H2O)
* Acetate (C00033, C2H4O2)
* 4-Methylumbelliferone (C03081, C10H8O3)
* 4-Methylumbelliferyl acetate (C03837, C12H10O4)

## Substrate-product pairs
* Acetate / 4-Methylumbelliferyl acetate (RC00475)
* 4-Methylumbelliferone / 4-Methylumbelliferyl acetate (RC00476)

This reaction is 4-methylumbelliferyl-acetate acylhydrolase.
KEGG reaction R04141

## Enzymes
* methylumbelliferyl-acetate deacetylase (EC 3.1.1.56)

## Cross-references
* RHEA: 12211
